Subunit: Q6PIK1
Organism: Homo sapiens

Complexes listed under this subunit:
Q6PIK1 x2 [PDB; PDB:1mcb, PDB:1mch, PDB:1mcf, PDB:1mcl]